Lipopolysaccharide biosynthesis in Burkholderia pseudomallei (strain 668)

Class: Bacterial outer membrane biogenesis

Member: 3-deoxy-manno-octulosonate cytidylyltransferase, gene kdsB (BURPS668_0925), UniProt A3N6K5, EC 2.7.7.38
  3-deoxy-alpha-D-manno-oct-2-ulosonate + CTP = CMP-3-deoxy-beta-D-manno-octulosonate + diphosphate [RHEA:23448]
  Location: Cytoplasm
  Evidence for the pathway: by sequence model
